tetrahydrocannabivarin 9
Homo sapiens, Comparative Toxicogenomics Database, MeSH C003403

Tetrahydrocannabivarin 9 results in increased expression of mRNA:
- MYH6, MYOG, TNNT1 (PMID 30074247)

Tetrahydrocannabivarin 9 binds to protein:
- CNR1, CNR2 (PMID 27498155)

Tetrahydrocannabivarin 9 results in increased activity of protein:
- TRPA1 (PMID 30074247)

Interactions in context:
- tetrahydrocannabivarin 9 inhibits the reaction [3-(2-hydroxy-4-(1,1-dimethylheptyl)phenyl)-4-(3-hydroxypropyl)cyclohexanol binds to CNR1 protein] (PMID 27498155)
- tetrahydrocannabivarin 9 inhibits the reaction [3-(2-hydroxy-4-(1,1-dimethylheptyl)phenyl)-4-(3-hydroxypropyl)cyclohexanol binds to CNR2 protein] (PMID 27498155)
- TRPA1 mRNA promotes the reaction [tetrahydrocannabivarin 9 results in increased expression of MYOG mRNA] (PMID 30074247)

Effects on cell and tissue processes:
- 4-(4-chlorophenyl)-3-methylbut-3-en-2-oxime inhibits the reaction [tetrahydrocannabivarin 9 results in increased positive regulation of cytosolic calcium ion concentration], in Satellite Cells, Skeletal Muscle, Cells, Cultured (PMID 30074247)
- tetrahydrocannabivarin 9 results in increased positive regulation of cytosolic calcium ion concentration, in Satellite Cells, Skeletal Muscle, Cells, Cultured (PMID 30074247)
- TRPA1 mRNA promotes the reaction [tetrahydrocannabivarin 9 results in increased positive regulation of cytosolic calcium ion concentration], in Satellite Cells, Skeletal Muscle, Cells, Cultured (PMID 30074247)
- tetrahydrocannabivarin 9 results in increased positive regulation of myoblast fusion, in Satellite Cells, Skeletal Muscle, Cells, Cultured (PMID 30074247)
